Possible Homo sapiens genes, matched automatically to the figure's text: CASP8, FADD, TAB1, TOLLIP, IL1B, TLR4, TAB2, MYD88, IRAK4, IRAK1, TIRAP, TRAF6
Possible Mus musculus genes, matched automatically to the figure's text: Casp8, Fadd, Tab1, Tollip, Tab2, Myd88, Irak4, Irak1, Tirap, Traf6

Caption: The target genes are surrounded in red. LPS activation of TLR4-mediated MyD88 (myeloid differentiation primary response 88)-dependent signaling pathway triggers the recruitment of its intracellular scaffold, which is comprised of three components MyD88, TIRAP (toll-interleukin 1 receptor domain-containing adaptor protein) and TOLLIP. IRAK4 (interleukin 1 receptor associated kinase 4) is then recruited to the complex, where it phosphorylates IRAK1, leading to its autophosphorylation and the subsequent ubiquitination of TRAF6 (TNF receptor associated factor 6). Ubiquitination of TRAF6 triggers its oligomerization and the recruitment and activation of the kinase TAK1 (TGF-beta activated kinase 1), in a complex with TAB1/2. These kinase complexes leads to the activation of the IKK (I-kappaB kinase) complex. The IKK complex phosphorylates IκB, resulting in IκB degradation, and permitting the release and the translocation of NF-κB into the nucleus. PI3K, through association with MyD88 or TRAF6, is also involved in NF-κB activation through an Akt-dependent mechanism leading to the phosphorylation and activation of the IKK complex. Together these events induce the expression of various pro-inflammatory genes such as TNFα or IL-1β through binding to κB sites. The MyD88 complex can also bind to FADD leading to the recruitment and the activation of caspase 8, which is known to induce apoptotic signals.
Paper: New targets to alleviate skeletal muscle inflammation: role of microRNAs regulated by adiponectin. Raphaël Boursereau, et al. Sci Rep. 2017;7:43437. PMC5327483, F4
Pathway figure: New targets to alleviate skeletal muscle inflammation: role of microRNAs regulated by adiponectin
